FANCM (Homo sapiens): relations recorded in Comparative Toxicogenomics Database

FANCM is affected by (-)-epigallocatechin 3-gallate [PMID 22079256]; Dasatinib [PMID 20579391]; FR900359 [PMID 37730182]; Resveratrol [PMID 23557933]; aflatoxin M1 [PMID 30928695]; benzo[a]pyrene [PMID 32234424]; bisphenol A [PMID 25181051, 29275510]; cadmium atom [PMID 35301059]; caffeine [PMID 35688186]; cannabidiol [PMID 36519830]; carbamazepine [PMID 24752500]; coumarin [PMID 35688186]; diclofenac [PMID 24752500]; gallic acid [PMID 34408198]; geldanamycin [PMID 26705709]; glycidyl methacrylate [PMID 36641056]; lead(0) [PMID 28903495]; leflunomide [PMID 28988120]; methylmercury chloride [PMID 28001369]; paracetamol [PMID 22230336, 33387578]; potassium chromate [PMID 22079256]; sunitinib [PMID 31533062]; torcetrapib [PMID 23228038]; trichostatin A [PMID 26272509, 28542535]; valproic acid [PMID 23179753].
FANCM is affected by vorinostat [PMID 27188386].